Deacetylisoipecoside <=> Demethylisoalangiside
KEGG reaction R05889

Equation
Deacetylisoipecoside <=> Demethylisoalangiside

Compounds
Deacetylisoipecoside (C07304, C25H33NO11)
Demethylisoalangiside (C11814, C24H29NO10)

Substrate-product pairs
Deacetylisoipecoside / Demethylisoalangiside (RC02014)

Pathways
Isoquinoline alkaloid biosynthesis (map00950)

Comment
spontaneous (following 4.3.3.3 or R05750)
